Decreased, mitochondrial oxidative phosphorylation
Key event 1545, AOP-Wiki

Level of organisation: Cellular
Upstream events: Inhibition, Mitochondrial complex III; Mitochondrial Complex IV inhibition; Mitochondrial Complex V inhibition; Inhibition, NADH-ubiquinone oxidoreductase  (complex I); Decrease, Photosynthesis
Downstream events: Increase, Mitochondrial dysfunction; Decrease, ATP production
Taxa (evidence): Lemna minor (high), Daphnia magna (high)
Life stages: Not Otherwise Specified (high)
Sex: Unspecific (high)

Part of:
- Mitochondrial complex inhibition leading to liver injury (AOP 273, as key event)
- Binding to plastoquinone B site leading to decreased population growth rate via photosystem II inhibition (AOP 567, as key event)

How it works:
Mitochondrial oxidative phosphorylation (OXPHOS) is a fundamental cellular process to generate most of ATP to supplies energy for essential cellular functions. The decrease of OXPHOS can be due to the inhibition or impairment of one or more components of the ETC or ATP synthase, loss of membrane integrity leading to uncoupling of electron transport from proton translocation, limited availability of electron donors (e.g., NADH, FADH₂), reduced metabolic substrate supply due to diminished photosynthetic carbon fixation and associated energy imbalance in photosynthetic cells, or oxygen limitation, or structural damage to mitochondrial membranes. As a consequence, the ability of mitochondria to maintain proton motive force and to synthesize ATP is reduced.

How it is measured or detected:
A decrease in mitochondrial oxidative phosphorylation (OXPHOS) can be measured using a combination of functional, biochemical, and structural approaches that collectively assess mitochondrial respiratory capacity, ATP production, and integrity of the electron transport system. Functional impairment of OXPHOS is most commonly evaluated by respirometry, where oxygen consumption rates are measured in intact or permeabilized cells, tissues, or isolated mitochondria under controlled substrate and inhibitor conditions. High-resolution respirometry allows quantification of basal respiration, ADP-stimulated (ATP-linked) respiration, maximal electron transport system capacity, and coupling efficiency. A reduction in ADP-stimulated respiration or maximal respiratory capacity provides direct evidence for decreased mitochondrial oxidative phosphorylation (Djafarzadeh and Jakob, 2017; Coulson, Duffy and Staples, 2024).
Complementary evidence for reduced OXPHOS can be obtained by quantifying ATP synthesis rates. Luciferase-based assays enable sensitive measurement of ATP production in real time or at defined endpoints and are widely used to assess mitochondrial ATP output. Reduced ATP synthesis, particularly when observed alongside diminished oxygen consumption, indicates impaired coupling between electron transport and phosphorylation (Lundin, Rickardsson and Thore, 1976; Coulson, Duffy and Staples, 2024). In addition, in vivo ³¹P nuclear magnetic resonance (NMR) spectroscopy provides a non-invasive assessment of high-energy phosphate metabolites, allowing evaluation of cellular energetic status and supporting identification of reduced mitochondrial ATP generation (Hitchins, Cieslar and Dobson, 2001).
Biochemical characterization of OXPHOS impairment can be further refined through enzyme activity assays of individual respiratory chain complexes (I–IV). These assays measure the catalytic activity of specific complexes using defined substrates and inhibitors and can identify whether reduced oxidative phosphorylation is associated with inhibition or dysfunction of discrete components of the electron transport chain (Coulson, Duffy and Staples, 2024). Changes in mitochondrial membrane potential (ΔΨm), assessed using potentiometric fluorescent probes, provide additional functional insight, as loss or reduction of ΔΨm reflects impaired proton motive force and compromised capacity for ATP synthesis (Xie et al., 2019).
Finally, blue-native polyacrylamide gel electrophoresis (BN-PAGE) is used to examine the structural organization, abundance, and stability of intact OXPHOS complexes and supercomplexes within the inner mitochondrial membrane. Alterations in complex assembly or loss of specific respiratory complexes detected by BN-PAGE support a mechanistic interpretation of reduced oxidative phosphorylation at the protein organization level (Yan and Forster, 2009). Together, these measurement approaches provide robust and complementary lines of evidence for identifying and characterizing decreases in mitochondrial oxidative phosphorylation.

Taxonomic applicability:
The Key Event Decrease in mitochondrial oxidative phosphorylation is broadly applicable across biological systems that rely on mitochondria for aerobic energy production. This KE is relevant to eukaryotic organisms, including animals, plants, algae, and fungi, as the core molecular machinery of mitochondrial oxidative phosphorylation—comprising the electron transport chain (Complexes I–IV), ATP synthase (Complex V), and the proton motive force across the inner mitochondrial membrane—is highly conserved across taxa. Consequently, the KE can be applied to a wide range of model and non-model species used in ecotoxicology, physiology, and environmental risk assessment.
The KE is applicable across life stages, but sensitivity may vary. Early developmental stages, growth phases, reproduction, and energetically demanding physiological processes (e.g. molting, metamorphosis, active growth, and stress responses) are expected to be particularly vulnerable to perturbations in mitochondrial ATP production. In photosynthetic organisms, this KE is also applicable under both light and dark conditions, reflecting the metabolic integration of mitochondrial respiration with photosynthetic carbon metabolism.
In terms of stressors, the domain of applicability includes chemical, physical, and environmental factors that impair mitochondrial function. These include direct inhibitors of respiratory chain complexes or ATP synthase, uncouplers of oxidative phosphorylation, agents that damage mitochondrial membranes or proteins, stressors that disrupt cellular redox balance, and conditions that limit substrate or oxygen availability. In photosynthetic organisms, stressors that reduce photosynthesis can indirectly contribute to this KE by decreasing the supply of carbon substrates and reducing equivalents that support mitochondrial respiration, thereby altering cellular energy balance.

References:
Coulson, S.Z., Duffy, B.M. and Staples, J.F. 2024. Mitochondrial techniques for physiologists. Comparative Biochemistry and Physiology Part B: Biochemistry and Molecular Biology 271, 110947.
Djafarzadeh, S. and Jakob, S.M. 2017. High-resolution respirometry to assess mitochondrial function in permeabilized and intact cells. Journal of Visualized Experiments (120).
Hitchins, S., Cieslar, J.M. and Dobson, G.P. 2001. ³¹P NMR quantitation of phosphorus metabolites in rat heart and skeletal muscle in vivo. American Journal of Physiology-Heart and Circulatory Physiology 281(2), H882–H887.
Lundin, A., Rickardsson, A. and Thore, A. 1976. Continuous monitoring of ATP-converting reactions by purified firefly luciferase. Analytical Biochemistry 75(2), 611–620.
Xie, L., Solhaug, K.A., Song, Y., Brede, D.A., Lind, O.C., Salbu, B. and Tollefsen, K.E. 2019. Modes of action and adverse effects of gamma radiation in an aquatic macrophyte Lemna minor. Science of the Total Environment 680, 23–34.
Yan, L.J. and Forster, M.J. 2009. Resolving mitochondrial protein complexes using nongradient blue native polyacrylamide gel electrophoresis. Analytical Biochemistry 389(2), 143–149.